Pentose phosphate pathway in Edwardsiella ictaluri (strain 93-146)

Class: Carbohydrate degradation

Sub-pathway: D-ribose 5-phosphate from D-ribulose 5-phosphate (non-oxidative stage)
Step 1 of 1: Ribose-5-phosphate isomerase A, gene rpiA (NT01EI_3362), UniProt O52398, EC 5.3.1.6
  aldehydo-D-ribose 5-phosphate = D-ribulose 5-phosphate [RHEA:14657]
  Evidence for the pathway: by sequence model

Sub-pathway: D-glyceraldehyde 3-phosphate and beta-D-fructose 6-phosphate from D-ribose 5-phosphate and D-xylulose 5-phosphate (non-oxidative stage)
Step 2 of 3: Transaldolase, gene tal (NT01EI_0665), UniProt C5B7L0, EC 2.2.1.2
  D-sedoheptulose 7-phosphate + D-glyceraldehyde 3-phosphate = D-erythrose 4-phosphate + beta-D-fructose 6-phosphate [RHEA:17053]
  Location: Cytoplasm
  Evidence for the pathway: by sequence model
